Reaction: 4-amino-5-hydroxymethyl-2-methylpyrimidine + NH4(+) = 4-amino-5-aminomethyl-2-methylpyrimidine + H2O
Mass and charge balanced.
Compounds:
- 4-amino-5-hydroxymethyl-2-methylpyrimidine (MNXM1104899; chebi:16892), C6H9N3O, charge 0, SMILES CC1=NC(N)=C(CO)C=N1
- NH4(+) (MNXM729302; chebi:28938), H4N, charge 1, SMILES [H][N+]([H])([H])[H]
- 4-amino-5-aminomethyl-2-methylpyrimidine (MNXM4998; chebi:63416), C6H11N4, charge 1, SMILES CC1=NC(N)=C(C[NH3+])C=N1
- H2O (WATER; mnx:WATER), H2O, charge 0, SMILES [H]O[H]

The same reaction in each source database:
- KEGG: 4-Amino-5-aminomethyl-2-methylpyrimidine + H2O <=> 4-Amino-5-hydroxymethyl-2-methylpyrimidine + Ammonia
- MetaCyc: aminomethylpyrimidine + H2O => 4-amino-2-methyl-5-pyrimidinemethanol + ammonium
- Rhea: 4-amino-5-aminomethyl-2-methylpyrimidine + H2O = 4-amino-5-hydroxymethyl-2-methylpyrimidine + NH4(+)
- ModelSEED: H2O + H+ + 4-Amino-5-aminomethyl-2-methylpyrimidine = NH3 + Toxopyrimidine
- ModelSEED: H2O + H+ + 4-Amino-5-aminomethyl-2-methylpyrimidine = Toxopyrimidine + NH4+

Names: 4-amino-5-aminomethyl-2-methylpyrimidine aminohydrolase; R09993; aminopyrimidine aminohydrolase; tenA (gene name); thiaminase; thiaminase II
EC numbers: 3.5.99.-; 3.5.99.2 (aminopyrimidine aminohydrolase)
Source identifiers: KEGG R09993, MetaCyc RXN-12613, Rhea 31799, ModelSEED rxn16839, ModelSEED rxn47842
MetaNetX MNXR113383
